Organism: Bacillus subtilis 168
Source: SubtiWiki

Genes in order:
1. fdhD (BSU_36710): sulphurtransferase
2. moaA (BSU_36700): unknown

Operon: fdhD to moaA operon
